MNXR203695: muramoyltetrapeptide carboxypeptidase

Reaction: D-alanine (MNXM1105731) + N-acetyl-D-muramoyl-L-alanyl-gamma-D-glutamyl-meso-2,6-diaminoheptanedioate (MNXM1412389) = N-acetyl-D-muramoyl-L-alanyl-gamma-D-glutamyl-meso-2,6-diaminoheptanedioyl-D-alanine (MNXM1412388) + H2O (WATER)
Mass and charge balanced.
Compounds:
- D-alanine (MNXM1105731; chebi:57416), C3H7NO2, charge 0, SMILES C[C@@H]([NH3+])C(=O)[O-]
- N-acetyl-D-muramoyl-L-alanyl-gamma-D-glutamyl-meso-2,6-diaminoheptanedioate (MNXM1412389; chebi:232791), C26H41N5O15, charge -2, SMILES CC(=O)N[C@H]1C(O)O[C@H](CO)[C@@H](O)[C@@H]1O[C@H](C)C(=O)N[C@@H](C)C(=O)N[C@H](CCC(=O)N[C@@H](CCC[C@@H]([NH3+])C(=O)[O-])C(=O)[O-])C(=O)[O-]
- N-acetyl-D-muramoyl-L-alanyl-gamma-D-glutamyl-meso-2,6-diaminoheptanedioyl-D-alanine (MNXM1412388; chebi:232790), C29H46N6O16, charge -2, SMILES CC(=O)N[C@H]1C(O)O[C@H](CO)[C@@H](O)[C@@H]1O[C@H](C)C(=O)N[C@@H](C)C(=O)N[C@H](CCC(=O)N[C@@H](CCC[C@@H]([NH3+])C(=O)[O-])C(=O)N[C@H](C)C(=O)[O-])C(=O)[O-]
- H2O (WATER; mnx:WATER), H2O, charge 0, SMILES [H]O[H]
EC numbers: 3.4.17.13 (muramoyltetrapeptide carboxypeptidase)

The same reaction in each source database:
- Rhea 83271: N-acetyl-D-muramoyl-L-alanyl-gamma-D-glutamyl-meso-2,6-diaminoheptanedioyl-D-alanine + H2O = N-acetyl-D-muramoyl-L-alanyl-gamma-D-glutamyl-meso-2,6-diaminoheptanedioate + D-alanine
